4 reactions in ModelSEED biochemistry, ordered through shared intermediates.

1. H2O + Linustatin <=> D-Glucose + Linamarin
  linustatin beta-diglucosidase, rxn40791; dG'0 -1.7 +/- 0.4 kcal/mol (eQuilibrator)
2. H2O + Linamarin => beta-D-Glucose + Acetone cyanhydrin
  RXN-5341.c, rxn24067; EC 3.2.1.21
3. H2O + Linustatin => Acetone cyanhydrin + Gentiobiose
  unnamed reaction, rxn48480
4. H2O + Linamarin => D-Glucose + Acetone cyanhydrin
  unnamed reaction, rxn43957

Name of this MetaCyc pathway: linustatin bioactivation
Classes: Cyanogenic Glucoside Degradation; Nitrogen Containing Glucoside Degradation; Nitrogen Containing Secondary Compound Degradation; Secondary Metabolite Degradation; Degradation/Utilization/Assimilation
Contains: linamarin degradation